Slc22a18 (MGI:MGI:1336884)
Organism: Mus musculus
Type: Gene Ontology causal activity model

Annotated activities:
- Slc67a1 acts causally upstream of or within monoatomic anion transport [author statement supported by traceable reference: PMID 10751225]
- Slc67a1 has transmembrane transporter activity [author statement supported by traceable reference: PMID 10751225]
Other statements:
- Slc67a1 (located in plasma membrane) [sequence similarity: PMID 10751225]